Drug: Binospirone mesylate (USAN)
KEGG drug D03121

[Properties]
* Formula: C20H26N2O4. CH4SO3
* Exact mass: 454.1774
* Mol weight: 454.54

[Efficacy]
* Antianxiety, Serotonin 5-HT1A receptor agonist

[Targets]
* HTR1A

[Pathways of the targets]
* Neuroactive ligand-receptor interaction (hsa04080)

[Class]
* Neuropsychiatric agent
* DG01483  5-HT1A-receptor agonist

[Classification]
* Drug groups > Neuropsychiatric agent > DG01483  5-HT1A-receptor agonist
* Target-based classification of drugs > G Protein-coupled receptors > Rhodopsin family > Serotonin > HTR1A

[Comment]
* Buspirone derivative

[Cross-references]
* CAS: 124756-23-6
* PubChem: 17397276
* LigandBox: D03121
* NIKKAJI: J727.673G
